PSKH1 (Homo sapiens): relations recorded in HumanCyc
The pairs below are inferred automatically from reactions and complexes. Any citations are for those, not for the pair itself.

PSKH1 catalyses a step that follows the step catalysed by OGA [PMID 11788610].